MNXR173426: Acyl-CoA:methylmalonyl-CoA C-acyltransferase (decarboxylating, oxoacyl- and enoyl-reducing)

Reaction: methylmalonyl-CoA + Acyl-CoA + NADPH = CO2 + NADP(+) + a 2-methyl branched 2,3,4-saturated fatty acyl-CoA + CoA + H2O
Not balanced or not checked.
EC numbers: 2.3.1.111 (mycocerosate synthase)

The same reaction in each source database:
- ModelSEED rxn15528 (Acyl-CoA:methylmalonyl-CoA C-acyltransferase (decarboxylating, oxoacyl- and enoyl-reducing); R05189): NADPH + 4 H+ + Methylmalonyl-CoA + Acyl-CoA = H2O + NADP + CoA + CO2 + Multi-methyl-branched acyl-CoA
